2,6-Dimethylaniline
KEGG compound C11004
Also called: 2,6-DMA; 2,6-Xylidine

Properties:
- Formula: C8H11N
- Exact mass: 121.0891
- Mol weight: 121.18

Reactions:
- Monoethylglycinexylidide + H2O <=> 2,6-Dimethylaniline + N-Ethylglycine (R08295, EC 3.1.1.1)
- Glycinexylidide <=> 2,6-Dimethylaniline (R08299)
- Lidocaine + H2O <=> 2,6-Dimethylaniline + N,N-Diethylglycine (R08300, EC 3.1.1.1)
- 2,6-Dimethylaniline <=> 4-Hydroxy-2,6-dimethylaniline (R08301)
- 2,6-Dimethylaniline <=> 2-Amino-3-methylbenzoate (R08302)

Pathways:
- Drug metabolism - cytochrome P450 (map00982)

Cross-references:
- CAS: 87-62-7
- PubChem: 13187
- NIKKAJI: J43.456F
